Pathway figure: Effect of pteF deletion on cell metabolism
Paper: Influence of Cluster-Situated Regulator PteF in Filipin Biosynthetic Cluster on Avermectin Biosynthesis in Streptomyces avermitilis. Guozhong Du, et al. Biology (Basel). 2024 May;13(5). PMC11118972, F5
Text mining of the figure suggests these Homo sapiens genes: LPA, CIT, MAL

Caption: Effect of pteF deletion on cell metabolism. Genes enriched in significantly different metabolic pathways were mapped to a precursor supply metabolic pathway of avermectin biosynthesis. The red, green, and gray colors represent genes with up-regulated, down-regulated, and scarcely changed transcription levels at day 2 (left) and day 6 (right), respectively. The data in the frame represent the absolute values of the log2-transformed value (fold change) for the corresponding genes. Solid arrows represent a one-step reaction, while dashed arrows represent multi-step reactions. The red and green arrow indicate the pathway with enhanced and decreased transcription level, respectively. Abbreviations: AcCoA, acetyl-CoA; MalCoA, malonyl-CoA; PropCoA, propionyl-CoA; MMCoA, methylmalonyl-CoA; SucCoA, succinyl-CoA; BuCoA, butyryl-CoA; EMCoA, ethylmalonyl-CoA; TAG, Triacylglycerol; DAG, 1,2-Diacylglycerol; PA, Phosphatidic acid; LPA, Lysophosphatidic acid; Oxa, Oxaloacetate; Cit, Citrate; iCit, Isocitrate; αKG, 2-Oxoglutarate; Succ, Succinate; Mal, Malate
